acetyl-CoA:L-phenylgylcine N-acetyltransferase
KEGG reaction R13515

## Equation
Acetyl-CoA + L-Phenylglycine <=> (2S)-2-Acetylamino-2-phenylacetic acid + CoA

## Compounds
  CoA (C00010, C21H36N7O16P3S)
  Acetyl-CoA (C00024, C23H38N7O17P3S)
  L-Phenylglycine (C18623, C8H9NO2)
  (2S)-2-Acetylamino-2-phenylacetic acid (C23053, C10H11NO3)

## Enzymes
  phenylglycine N-acetyltransferase (EC 2.3.1.331)
